Pathway: Aromatic compound metabolism
Organism: Solanum lycopersicum (Tomato) (Lycopersicon esculentum)

Class: Aromatic compound metabolism

Member: Hydroxycinnamoyl CoA quinate transferase, gene HQT, UniProt K4CB47, EC 2.3.1.-, 2.3.1.324
  L-quinate + (E)-caffeoyl-CoA => chlorogenate + CoA [RHEA:82247] PMID:15107863, PMID:25301886
  2 chlorogenate => 3,5-di-O-caffeoyl quinate + L-quinate [RHEA:82243] PMID:25301886
  Location: Cytoplasm. Vacuole
  Evidence for the pathway: experimental (PMID:15107863, PMID:25301886)
